Data on one enzyme class from the literature (BRENDA) (part 10 of 14)
Reaction: ATP + nucleoside diphosphate = ADP + nucleoside triphosphate

Molecular weight:
- N-terminal sequence homology of kinases from different organisms; Pseudomonas aeruginosa, Pisum sativum, Saccharum officinarum, Avena sativa [Kavanaugh-Black 1994, Finan 1991, Moisyadi 1994, Sommer 1994]
- amino acid composition; Spinacia oleracea [Nomura 1991]
- amino acid sequence of isozyme I deduced from cDNA sequence; Spinacia oleracea [Nomura 1992]
- comparison of kinase amino acid sequences; Mus musculus, Escherichia coli, Homo sapiens, Rattus norvegicus, Phoca vitulina [Parks 1973]
- the enzyme has a molecular weight of 60-120 kDa; Pseudomonas fluorescens [Mailloux 2008]
- 100000 Da; Bacillus subtilis, Sus scrofa [Parks 1973]
- 100000 Da (erythrocytic enzyme variant pI 8.3, gel filtration); Homo sapiens [Parks 1973]
- 100000 Da (gel filtration); Sus scrofa, Avena sativa [Huitorel 1984, Sommer 1994]
- 102000 Da; Saccharomyces pastorianus [Parks 1973]
- 102000 Da (high speed sedimentation equilibrium, meniscus depletion procedure); Saccharomyces pastorianus [Palmieri 1973]
- 103000 Da (heart mitochondrial enzyme); Bos taurus [Parks 1973]
- 103000 Da (sucrose density gradient centrifugation); Bos taurus [Colomb 1972a]
- 104000 Da (in the presence of 2 M NaCl, sedimentation velocity); Haloarcula quadrata [Yamamura 2009]
- 105000 Da (gel filtration); Homo sapiens, Leishmania major [Presecan 1989, Tonoli 2009]
- 106800 Da (gel filtration of wild-type, 35°C, of mutant G114R at 25 and 35°C); Halobacterium salinarum [Ishibashi 2007]
- 107000 Da (gel filtration); Mycobacterium tuberculosis [Tiwari 2004]
- 108000 Da (gel filtration); Bos taurus [Colomb 1972a]
- 109000 Da (liver mitochondrial enzyme, gel filtration, sedimentation equilibrium); Bos taurus [Parks 1973]
- 110000 Da; Escherichia coli [Allen 1983]
- 110000 Da (isozyme II, gel filtration); Spinacia oleracea [Nomura 1991]
- 111000 Da (in the presence of 2 M NaCl, sedimentation velocity); Haloarcula sinaiiensis [Yamamura 2009]
- 112000 Da (estimated from amino acid sequence); Leishmania major [Tonoli 2009]
- 112000 Da (gel filtration); Acanthamoeba polyphaga Mimivirus [Jeudy 2006]
- 114000 Da (in the presence of 0.5 M NaCl, sedimentation velocity); Haloarcula quadrata [Yamamura 2009]
- 125000 Da (gel filtration); Natrialba magadii, Oryza sativa [Polosina 1998, Huang 2005]
- 130000 Da (gel filtration); Natrialba magadii [Polosina 2002]
- 14400 Da (x * 14400, SDS-PAGE); Mycobacterium tuberculosis [Chopra 2003]
- 15000 Da (4 * 15000, SDS-PAGE); Streptomyces coelicolor [Brodbeck 1996]
- 15000 Da (4 * 15000, about); Pseudomonas sp. [Yonezawa 2007]
- 15000 Da (4 * 15000, calculated from the deduced amino acid sequence, SDS-PAGE, native mass by gel filtration); Thermus thermophilus [Takeishi 2003]
- 15000 Da (x * 15000, SDS-PAGE); Escherichia coli, Pseudomonas fluorescens [Fischbach 2003, Mailloux 2008]
- 15137 Da (2 * 15137); Halomonas sp. [Yonezawa 2007]
- 15137 Da (2 * 15137, calculated from amino acid sequence); Halomonas sp. #593 [Arai 2012]
- 15159 Da (2 * 15159, calculated from amino acid sequence); Chromohalobacter salexigens [Tokunaga 2010]
- 15592 Da (2 * 15592); Halomonas sp. #593 [Tokunaga 2008a]
- 16000 Da (4 * 16000, crystal structure); Myxococcus xanthus [Williams 1993]
- 16000 Da (6 * 16000, isozyme I, SDS-PAGE); Spinacia oleracea [Nomura 1991]
- 16000 Da (x * 16000, deduced from gene sequence); Escherichia coli [Saeki 1974]
- 16500 Da (6 * 16500); Mycobacterium tuberculosis [Tiwari 2004]
- 16500 Da (x * 16500, SDS-PAGE); Escherichia coli [Hama 1991]
- 16500 Da (x * 16500, isoform NDPK3, calculated from amino acid sequence); Pisum sativum [Haque 2010]
- 16800 Da (NDK-1, SDS-PAGE); Mayetiola destructor [Wang 2018]
- 16810 Da (x * 16810, about, MALDI-TOF mass spectrometry); Macruronus novaezelandiae [Carrera 2007]
- 17000 Da (4 * 17000, about, SDS-PAGE); Leishmania amazonensis [Kolli 2008]
- 17000 Da (4 * 17000, isoforms NDPK In and NDPK IIpn, gel filtration); Avena sativa [Hetmann 2009]
- 17000 Da (6 * 17000, SDS-PAGE); Sus scrofa [Huitorel 1984]
- 17000 Da (6 * 17000, about); Rattus norvegicus [Orlov 2007]
- 17000 Da (6 * 17000, crystal structure analysis); Oryza sativa [Huang 2005]
- 17000 Da (x * 17000, SDS-PAGE); Sus scrofa [Lascu 1981]
- 17000-18000 Da (SDS-PAGE); Avena sativa [Hetmann 2009]
- 17200 Da (x * 17200, isoform beta, x * 17300, isoform alpha, deduced from gene sequence, major form is alpha); Rattus norvegicus [Fukuchi 1994]
- 17300 Da (6 * 17300, SDS-PAGE); Saccharomyces pastorianus [Palmieri 1973]
- 17300 Da (x * 17200, isoform beta, x * 17300, isoform alpha, deduced from gene sequence, major form is alpha); Rattus norvegicus [Fukuchi 1994]
- 17400 Da (x * 17400, calculated from the deduced amino acid sequence); Brassica rapa subsp. oleifera [Shin 2004]
- 17400 Da (x * 17400, isozyme NDPK2, calculated from amino acid sequence); Oryza sativa [Kihara 2011]
- 17400 Da (x * 25000, precursor protein, x * 18500, and x * 17400, mature enzyme forms); Pisum sativum [Sharma 2007]
- 17600 Da (x * 17600, low-molecular weight isoform NDPK2, calculated from amino acid sequence); Pisum sativum [Haque 2010]
- 17800 Da (x * 17800, about, MALDI-TOF mass spectrometry); Merluccius gayi, Merluccius australis australis [Carrera 2007]
- 17810 Da (x * 17810, about, MALDI-TOF mass spectrometry); Merluccius hubbsi, Merluccius australis polylepis [Carrera 2007]
- 17820 Da (x * 17820, about, MALDI-TOF mass spectrometry); Merluccius bilinearis [Carrera 2007]
- 17860 Da (6 * 17860, high speed sedimentation equilibrium in 4 M guanidinium chloride); Saccharomyces pastorianus [Palmieri 1973]
- 17870 Da (x * 17870, about, MALDI-TOF mass spectrometry); Merluccius productus [Carrera 2007]
- 17900 Da (x * 17900, isozyme NDPK1, calculated from amino acid sequence); Oryza sativa [Kihara 2011]
- 18000 Da (4 * 18000, SDS-PAGE under reducing conditions); Rattus norvegicus [Hemmerich 1992a]
- 18000 Da (6 * 18000, SDS-PAGE); Avena sativa [Sommer 1994]
- 18000 Da (6 * 18000, SDS-PAGE, isozyme II); Spinacia oleracea [Nomura 1991]
- 18000 Da (SDS-PAGE); Plasmodium falciparum, Pseudopotamilla occelata [Kandeel 2009, Yamaguchi 2016]
- 18000 Da (x * 18000, SDS-PAGE); Saccharum officinarum, Columba livia, Mycolicibacterium smegmatis [Moisyadi 1994, Lambeth 1997, Shankar 1997]
- 18000 Da (x * 18000, isozyme NDPK3, calculated from amino acid sequence); Oryza sativa [Kihara 2011]
- 18160 Da (2 * 18160, calculated. Wild-type enzyme is a hexamer at 25°C and dissociates to dimer at 35°C in low salt medium); Halobacterium salinarum [Ishibashi 2007]
- 18160 Da (2 * 18160, calculated. Wild-type enzyme is a hexamer at 25°C and dissociates to dimer at 35°C in low salt medium. Mutant G114R maintains hexameric structure at both 25 and 35°C); Halobacterium salinarum [Ishibashi 2007]
- 18500 Da (x * 18500, high-molecular weight isoform NDPK2, calculated from amino acid sequence); Pisum sativum [Haque 2010]
- 18500 Da (x * 18500, mature form, SDS-PAGE, x * 25000, precursor form, SDS-PAGE); Pisum sativum [Sharma 2007]
- 18500 Da (x * 25000, precursor protein, x * 18500, and x * 17400, mature enzyme forms); Pisum sativum [Sharma 2007]
- 18590 Da (x * 18590, about, MALDI-TOF mass spectrometry); Merluccius capensis, Merluccius senegalensis, Merluccius paradoxus [Carrera 2007]
- 18600 Da (x * 18600, SDS-PAGE, x * 18675, mass spectrometry, recombinant protein including 19 amino acid extension); Leishmania major [de Oliveira 2006]
- 18600 Da (x * 18600, about, MALDI-TOF mass spectrometry); Merluccius merluccius, Merluccius polli [Carrera 2007]
- 18675 Da (6 * 18675, dynamic light scattering); Leishmania major [Tonoli 2009]
- 18675 Da (x * 18600, SDS-PAGE, x * 18675, mass spectrometry, recombinant protein including 19 amino acid extension); Leishmania major [de Oliveira 2006]
- 19000 Da (x * 19000 + x * 20500, SDS-PAGE); Homo sapiens [Presecan 1989]
- 19300 Da (x * 19300, SDS-PAGE of recombinant protein including His-tag); Solanum chacoense [Dorion 2006]
- 20500 Da (x * 19000 + x * 20500, SDS-PAGE); Homo sapiens [Presecan 1989]
- 21500 Da (x * 21500, SDS-PAGE); Xenopus laevis [Buczynski 1990]
- 23000 Da (6 * 23000, SDS-PAGE); Natrialba magadii [Polosina 2002, Polosina 1998]
- 23500 Da (calculated from sequence); Oryza sativa Japonica Group [Zhou 2017]
- 25000 Da (SDS-PAGE); Penaeus vannamei [Liu 2017]
- 25000 Da (x * 18500, mature form, SDS-PAGE, x * 25000, precursor form, SDS-PAGE); Pisum sativum [Sharma 2007]
- 25000 Da (x * 25000, precursor protein, x * 18500, and x * 17400, mature enzyme forms); Pisum sativum [Sharma 2007]
- 25500 Da (x * 25500, calculated from the deduced amino acid sequence); Brassica rapa subsp. oleifera [Shin 2004]
- 25700 Da (x * 25700, calculated from the deduced amino acid sequence); Brassica rapa subsp. oleifera [Shin 2004]
- 30130 Da (light scattering); Halomonas sp. [Yonezawa 2007]
- 32100 Da (gel filtration and multiangle laser light scattering); Halomonas sp. #593 [Arai 2012]
- 33000 Da (gel filtration); Chromohalobacter salexigens [Tokunaga 2010]
- 36000 Da (x * 36000, SDS-PAGE under non-reducing conditions); Rattus norvegicus [Hemmerich 1992a]
- 36600 Da (gel filtration of wild-type, 35°C); Halobacterium salinarum [Ishibashi 2007]
- 39300 Da (calculated from sequence); Trypanosoma cruzi [Los Milagros Camara 2017]
- 41800 Da (SDS-PAGE); Trypanosoma cruzi [Los Milagros Camara 2017]
- 42000 Da (in the presence of 0.5 M NaCl, sedimentation velocity); Haloarcula sinaiiensis [Yamamura 2009]
- 45000 Da (dimer, gel filtration); Xenopus laevis [Buczynski 1990]
- 55000 Da (gel filtration); Escherichia coli [Saeki 1974]
- 57000 Da (about, trimeric enzyme in solution); Penaeus vannamei [Lopez-Zavala 2014]
- 60000 Da (gel filtration); Thermus thermophilus [Takeishi 2003]
- 60000 Da (recombinant wild-type enzyme, gel filtration); Drosophila melanogaster [Qian 2014]
- 62120 Da (light scattering); Pseudomonas sp. [Yonezawa 2007]
- 63000 Da (NDPK IIpn isoform, gel filtration); Avena sativa [Hetmann 2009]
- 63500 Da (recombinant wild-type enzyme, analytical ultracentrifugation); Drosophila melanogaster [Qian 2014]
- 65000-68000 Da; Leishmania amazonensis [Kolli 2008]
- 66000 Da (gel filtration); Streptomyces coelicolor [Brodbeck 1996]
- 66000 Da (gel filtration, mitochondrial isoform); Columba livia [Lambeth 1997]
- 66000 Da (sedimentation equilibrium); Myxococcus xanthus [Williams 1993]
- 68000-70000 Da (FPLC gel filtration); Saccharomyces cerevisiae [Jong 1991]
- 70000 Da; Homo sapiens, Pisum sativum [Lam 1986, Parks 1973]
- 70000 Da (gel filtration); Xenopus laevis [Buczynski 1990]
- 70000-75000 Da (gel filtration); Rattus norvegicus [Hemmerich 1992a]
- 71000 Da (NDPK In isoform, gel filtration); Avena sativa [Hetmann 2009]
- 80000 Da (erythrocytic enzyme variants pI 5.4 and pI 6.8, gel filtration); Homo sapiens [Parks 1973]
- 80000-100000 Da (erythrocytic enzyme variants); Homo sapiens [Agarwal 1978]
- 84000 Da (erythrocytic enzyme variants pI 6.3 and pI 7.3, gel filtration); Homo sapiens [Parks 1973]
- 85000 Da (gel filtration); Salmonella enterica subsp. enterica serovar Typhimurium [Ingraham 1978]
- 89000 Da (dynamic lights cattering measurements); Methanocaldococcus jannaschii [Min 2000]
- 92000 Da (isozyme I, gel filtration); Spinacia oleracea [Nomura 1991]
- 93000 Da (erythrocytic enzyme variant pI 5.8, gel filtration); Homo sapiens [Parks 1973]
- 99700 Da (sucrose density gradient centrifugation); Rattus norvegicus [Kimura 1988]

pH optimum:
- 6-9; Gallus gallus, Vicia faba, Saccharomyces pastorianus, Bacillus subtilis, Mus musculus, Escherichia coli, Homo sapiens, Rattus norvegicus, Sus scrofa, Saccharomyces cerevisiae, Bos taurus, Triticum aestivum, Oryctolagus cuniculus, Hordeum vulgare, Pisum sativum, Solanum tuberosum, Canis lupus familiaris, Streptococcus pneumoniae, Micrococcus luteus, Felis catus, Platyrrhini, Squalus acanthias, Helianthus tuberosus, Schistosoma mansoni, Columba livia, Myxine glutinosa, Avian myeloblastosis virus, Saccharum officinarum, Phoca vitulina, Papio sp., Anguilla rostrata, Impatiens holstii, Beta vulgaris subsp. vulgaris [Parks 1973]
- 6.2 (isozymes NDPK2 and NDPK3); Oryza sativa [Kihara 2011]
- 6.5-8 (broad); Solanum chacoense [Dorion 2006]
- 6.5-9; Salmonella enterica subsp. enterica serovar Typhimurium [Ingraham 1978]
- 7-7.2; Plasmodium falciparum [Kandeel 2009]
- 7.2 (assay at); Leishmania amazonensis [Kolli 2008]
- 7.2 (assembly assay at); Homo sapiens [Morin-Leisk 2008]
- 7.4; Rattus norvegicus [Lipskaya 2008]
- 7.4 (assay at); Bacillus anthracis, Azumapecten farreri, Pseudomonas fluorescens [Misra 2007, Shi 2008, Mailloux 2008]
- 7.5; Spinacia oleracea [Nomura 1991]
- 7.5 (asay at); Halobacterium salinarum [Ishibashi 2007]
- 7.5 (assay at); Arabidopsis thaliana, Trypanosoma cruzi strain CL Brener, Pseudomonas sp., Halomonas sp. #593 [Shen 2008, Miranda 2008a, Tokunaga 2008a]
- 8; Homo sapiens [Lam 1986]
- 8 (assay at); Homo sapiens, Arabidopsis thaliana, Neurospora crassa, Halobacterium salinarum, Pseudoalteromonas sp. [Mocan 2007, Verslues 2007, Wang 2007, Tang 2008, Ishibashi 2001, Ishibashi 2004, Yonezawa 2015]
- 8-8.1 (assay at); Rattus norvegicus [Orlov 2007]
- 8.4 (isozyme NDPK1); Oryza sativa [Kihara 2011]
- 9; Bos taurus [Nakamura 1966]

pH range:
- 3.5-10.5; Bacillus anthracis [Misra 2009]
- 5-12; Natrialba magadii [Polosina 1998]
- 6-9; Plasmodium falciparum [Kandeel 2009]
- 6.5-10.3 (about half-maximal activity at pH 6.5 and 10.3); Bos taurus [Nakamura 1966]

Temperature optimum:
- temperature-dependence of NDP kinases; Bacillus subtilis, Homo sapiens [Parks 1973]
- 20 °C (recombinant enzyme); Pseudoalteromonas sp. [Yonezawa 2015]
- 22 assay at room temperature; Acinetobacter baumannii [Hu 2015]
- 22 °C (assay at room temperature); Bacillus anthracis [Misra 2007]
- 25 °C (assay at); Sus scrofa, Homo sapiens, Bos taurus, Xenopus laevis, Saccharomyces pastorianus, Leishmania amazonensis, Arabidopsis thaliana [Lascu 1981, Presecan 1989, Huitorel 1984, Colomb 1972a, Buczynski 1990, Ratliff 1964, Mocan 2007, Kolli 2008, Tang 2008]
- 25-42 °C; Plasmodium falciparum [Kandeel 2009]
- 30 °C (assay at); Spinacia oleracea, Avena sativa, Halobacterium salinarum, Rattus norvegicus, Pseudomonas sp., Halomonas sp. #593, Arabidopsis thaliana, Neurospora crassa [Nomura 1991, Sommer 1994, Ishibashi 2007, Orlov 2007, Tokunaga 2008a, Verslues 2007, Wang 2007, Tokunaga 2008b, Ishibashi 2001]
- 32 °C (assay at); Saccharum officinarum [Moisyadi 1994]
- 35 °C (assay at); Trypanosoma cruzi strain CL Brener [Miranda 2008a]
- 37 °C (assay at); Bos taurus, Spinacia oleracea, Salmonella enterica subsp. enterica serovar Typhimurium, Escherichia coli, Azumapecten farreri [Nakamura 1966, Nomura 1991, Ingraham 1978, Saeki 1974, Shi 2008]
- 37 °C (assay with tubulin-GDP as substrate); Sus scrofa [Huitorel 1984]
- 37 °C (assembly assay at); Homo sapiens [Morin-Leisk 2008]
- 40 °C; Halomonas sp. [Yonezawa 2007]
- 40-50 °C; Halomonas sp. [Yonezawa 2007]
- 40-50 °C (sharp decrease in activity above 50°C); Pseudomonas sp. [Yonezawa 2007]
- 60 °C; Pseudomonas sp. [Yonezawa 2007]

Enzyme: EC 2.7.4.6: nucleoside-diphosphate kinase.

References:
[Kavanaugh-Black 1994] Kavanaugh-Black, A.; Connolly, D.M.; Chugani, S.A.; Chakrabarty, A.M. Characterization of nucleoside-diphosphate kinase from Pseudomonas aeruginosa: Complex formation with succinyl-CoA synthetase (1994), Proc. Natl. Acad. Sci. USA, 91, 5883-5887.
[Allen 1983] Allen, J.R.; Lasser, G.W.; Goldman, D.A.; Booth, J.W.; Mathews, C.K. T4 phage deoxyribonucleotide-synthesizing enzyme complex. Further studies on enzyme composition and regulation (1983), J. Biol. Chem., 258, 5746-5753.
[Lascu 1981] Lascu, I.; Duc, M.; Cristea, A. Rapid large-scale purification of pig heart nucleoside diphosphate kinase by affinity chromatography on Cibacron Blue 3G-A Sepharose (1981), Anal. Biochem., 113, 207-211.
[Lam 1986] Lam, S.C.T.; Packham, M.A. Isolation and kinetic studies of nucleoside diphosphokinase from human platelets and effects of cAMP phosphodiesterase inhibitors (1986), Biochem. Pharmacol., 35, 4449-4455.
[Presecan 1989] Presecan, E.; Vonica, A.; Lascu, I. Nucleoside diphosphate kinase from human erythrocytes: purification, molecular mass and subunit structure (1989), FEBS Lett., 250, 629-632.
[Huitorel 1984] Huitorel, P.; Simon, C.; Pantaloni, D. Nucleoside diphosphate kinase from brain. Purification and effect on microtubule assembly in vitro (1984), Eur. J. Biochem., 144, 233-241.
[Colomb 1972a] Colomb, M.G.; Chéruy, A.; Vignais, P.V. Nucleoside diphosphokinase from beef heart cytosol. I. Physical and kinetic properties (1972), Biochemistry, 11, 3370-3378.
[Nakamura 1966] Nakamura, H.; Sugino, Y. Metabolism of deoxyribonucleotides. 3. Purification and some properties of nucleoside diphosphokinase of calf thymus (1966), J. Biol. Chem., 241, 4917-4922.
[Kimura 1988] Kimura, N.; Shimada, N. Membrane-associated nucleoside diphosphate kinase from rat liver. Purification, characterization, and comparison with cytosolic enzyme (1988), J. Biol. Chem., 263, 4647-4653.
[Hemmerich 1992a] Hemmerich, S.; Pecht, I. Oligomeric structure and autophosphorylation of nucleoside diphosphate kinase from rat mucosal mast cells (1992), Biochemistry, 31, 4580-4587.
[Buczynski 1990] Buczynski, G.; Potter, R.L. Nucleoside diphosphate kinase from Xenopus oocytes; partial purification and characterization (1990), Biochim. Biophys. Acta, 1041, 296-304.
[Finan 1991] Finan, P.M.; White, I.R.; Findlay, J.B.C.; Millner, P.A. Identification of nucleoside diphosphate kinase from pea microsomal membrane (1991), Biochem. Soc. Trans., 20, 10S.
[Nomura 1991] Nomura, T.; Fukui, T.; Ichikawa, A. Purification and characterization of nucleoside diphosphate kinase from spinach leaves (1991), Biochim. Biophys. Acta, 1077, 47-55.
[Nomura 1992] Nomura, T.; Yatsunami, K.; Honda, A.; Sugimoto, Y.; Fukui, T.; Zang, J.; Yamamoto, J.; Ichikawa, A. The amino acid sequence of nucleoside diphosphate kinase I from spinach leaves, as deduced from the cDNA sequence (1992), Arch. Biochem. Biophys., 297, 42-45.
[Moisyadi 1994] Moisyadi, S.; Dharmasiri, S.; Harrington, H.M.; Lukas, T.J. Characterization of a low molecular mass autophosphorylating protein in cultured sugarcane cells and its identification as a nucleoside diphosphate kinase (1994), Plant Physiol., 104, 1401-1409.
[Sommer 1994] Sommer, D.; Song, P.S. A plant nucleoside diphosphate kinase homologous to the human Nm23 gene product: purification and characterization (1994), Biochim. Biophys. Acta, 1222, 464-470.
[Jong 1991] Jong, A.Y.; Ma, J.J. Saccharomyces cerevisiae nucleoside-diphosphate kinase: purification, characterization, and substrate specificity (1991), Arch. Biochem. Biophys., 291, 241-246.
[Ratliff 1964] Ratliff, R.L.; Weaver, R.H.; Lardy, H.A.; Kuby, S.A. Nucleoside-triphosphate-nucleoside diphosphate transphosphorylase (nucleoside diphosphokinase). 1.Isolation of the crystalline enzyme from brewers´yeast (1964), J. Biol. Chem., 239, 301-309.
[Palmieri 1973] Palmieri, R.; Yue, R.H.; Jacobs, H.K.; Maland, L.; Wu, L.; Kuby, S.A. Nucleoside triphosphate-nucleoside diphosphate transphosphorylase (nucleoside diphosphokinase). 3. Subunit structure of the crystalline enzyme from brewers yeast (1973), J. Biol. Chem., 248, 4486-4499.
[Ingraham 1978] Ingraham, J.L.; Ginther, C.L. Nucleoside diphosphokinase from Salmonella typhimurium (1978), Methods Enzymol., 51, 371-375.
[Agarwal 1978] Agarwal, R.P.; Robison, B.; Parks, R.E. Nucleoside diphosphokinase from human erythrocytes (1978), Methods Enzymol., 51, 376-386.
[Saeki 1974] Saeki, T.; Hori, M.; Umezawa, H. Kinetic studies on the inhibition of nucleoside diphosphate kinase by desdanine (1974), J. Biochem., 76, 623-629.
[Williams 1993] Williams, R.L.; Oren, D.A.; Muñoz-Dorado, J.; Inoue, S.; Inoue, M.; Arnold, E. Crystal structure of Myxococcus xanthus nucleoside diphosphate kinase and its interaction with a nucleotide substrate at 2.0 A resolution (1993), J. Mol. Biol., 234, 1230-1247.
[Hama 1991] Hama, H.; Almaula, N.; Lerner, C.G.; Inouye, S.; Inoue, M. Nucleoside diphosphate kinase from Escherichia coli; its overproduction and sequence comparison with eukaryotic enzymes (1991), Gene, 105, 31-36.
[Parks 1973] Parks, R.E.; Agarwal, R.P. Nucleoside diphosphokinases (1973), The Enzymes,3rd Ed. (Boyer,P. D. ,ed. ), 8, 307-333.
[Brodbeck 1996] Brodbeck, M.; Rohling, A.; Wohlleben, W.; Thompson, C.J.; Susstrunk, U. Nucleoside-diphosphate kinase from Streptomyces coelicolor (1996), Eur. J. Biochem., 239, 208-213.
[Polosina 2002] Polosina, Y.; Zamyatkin, D.F.; Kostyukova, A.S.; Filimonov, V.; Fedorov, O.V. Stability of Natrialba magadii NDP kinase: Comparisons with other halophilic proteins (2002), Extremophiles, 6, 135-142.
[Polosina 1998] Polosina, Y.Y.; Jarrell, K.F.; Fedorov, O.V.; Kostyukova, A.S. Nucleoside diphosphate kinase from haloalkaliphilic archaeon Natronobacterium magadii: purification and characterization (1998), Extremophiles, 2, 333-338.
[Lambeth 1997] Lambeth, D.O.; Mehus, J.G.; Ivey, M.A.; Milavetz, B.I. Characterization and cloning of a nucleoside-diphosphate kinase targeted to matrix of mitochondria in pigeon (1997), J. Biol. Chem., 272, 24604-24611.
[Shankar 1997] Shankar, S.; Hershberger, C.D.; Chakrabarty, A.M. The nucleoside diphosphate kinase of Mycobacterium smegmatis: identification of proteins that modulate specificity of nucleoside triphosphate synthesis by the enzyme (1997), Mol. Microbiol., 24, 477-487.
[Fukuchi 1994] Fukuchi, T.; Shimada, N.; Hanai, N.; Ishikawa, N.; Watanabe, K.; Kimura, N. Recombinant rat nucleoside diphosphate kinase isoforms (alpha and beta): purification, properties and application to immunological detection of native isoforms in rat tissues (1994), Biochim. Biophys. Acta, 1205, 113-122.
[Takeishi 2003] Takeishi, S.; Nakagawa, N.; Maoka, N.; Kihara, M.; Moriguchi, M.; Masui, R.; Kuramitsu, S. Crystallization and preliminary X-ray diffraction studies of nucleoside diphosphate kinase from Thermus thermophilus HB8 (2003), Acta Crystallogr. Sect. D, 59, 1843-1845.
[Fischbach 2003] Fischbach, M.A.; Settleman, J. Specific biochemical inactivation of oncogenic Ras proteins by nucleoside diphosphate kinase (2003), Cancer Res., 63, 4089-4094.
[Chopra 2003] Chopra, P.; Singh, A.; Koul, A.; Ramachandran, S.; Drlica, K.; Tyagi, A.K.; Singh, Y. Cytotoxic activity of nucleoside diphosphate kinase secreted from Mycobacterium tuberculosis (2003), Eur. J. Biochem., 270, 625-634.
[Tiwari 2004] Tiwari, S.; Kishan, K.V.; Chakrabarti, T.; Chakraborti, P.K. Amino acid residues involved in autophosphorylation and phosphotransfer activities are distinct in nucleoside diphosphate kinase from Mycobacterium tuberculosis (2004), J. Biol. Chem., 279, 43595-43603.
[Huang 2005] Huang, J.Y.; Chang, T.; Chang, C.Y.; Chen, C.J. Crystal structure of nucleoside diphosphate kinase required for coleoptile elongation in rice (Oryza sativa L.) (2005), J. Struct. Biol., 150, 309-318.
[Shin 2004] Shin, D.H.; In, J.G.; Lim, Y.P.; Hasunuma, K.; Choi, K.S. Molecular cloning and characterization of nucleoside diphosphate (NDP) kinases from Chinese cabbage (Brassica campestris) (2004), Mol. Cells, 17, 86-94.
[Ishibashi 2007] Ishibashi, M.; Tatsuda, S.; Izutsu, K.; Kumeda, K.; Arakawa, T.; Tokunaga, M. A single Gly114Arg mutation stabilizes the hexameric subunit assembly and changes the substrate specificity of halo-archaeal nucleoside diphosphate kinase (2007), FEBS Lett., 581, 4073-4079.
[Yonezawa 2007] Yonezawa, Y.; Izutsu, K.; Tokunaga, H.; Maeda, H.; Arakawa, T.; Tokunaga, M. Dimeric structure of nucleoside diphosphate kinase from moderately halophilic bacterium: contrast to the tetrameric Pseudomonas counterpart (2007), FEMS Microbiol. Lett., 268, 52-58.
[Jeudy 2006] Jeudy, S.; Claverie, J.M.; Abergel, C. The nucleoside diphosphate kinase from mimivirus: a peculiar affinity for deoxypyrimidine nucleotides (2006), J. Bioenerg. Biomembr., 38, 247-254.
[Sharma 2007] Sharma, R.; Soll, J.; Boelter, B. Import and localisation of nucleoside diphosphate kinase 2 in chloroplasts (2007), J. Plant Res., 120, 451-456.
[Dorion 2006] Dorion, S.; Matton, D.P.; Rivoal, J. Characterization of a cytosolic nucleoside diphosphate kinase associated with cell division and growth in potato (2006), Planta, 224, 108-124.
[de Oliveira 2006] de Oliveira, A.H.; Ruiz, J.C.; Cruz, A.K.; Greene, L.J.; Rosa, J.C.; Ward, R.J. Expression in E. coli and purification of the nucleoside diphosphate kinase b from Leishmania major (2006), Protein Expr. Purif., 49, 244-250.
[Misra 2007] Misra, G.; Aggarwal, A.; Mittal, S.; Singh, Y.; Ramachandran, R. Purification, crystallization and preliminary structural analysis of nucleoside diphosphate kinase from Bacillus anthracis (2007), Acta Crystallogr. Sect. F, 63, 1084-1086.
[Mocan 2007] Mocan, I.; Georgescauld, F.; Gonin, P.; Thoraval, D.; Cervoni, L.; Giartosio, A.; Dabernat-Arnaud, S.; Crouzet, M.; Lacombe, M.; Lascu, I. Protein phosphorylation corrects the folding defect of the neuroblastoma (S120G) mutant of human nucleoside diphosphate kinase A/Nm23-H1 (2007), Biochem. J., 403, 149-156.
[Orlov 2007] Orlov, N.I.a.; Ishijima, Y.; Orlov, D.N.; Orlova, T.G.; Burstein, E.A.; Kimura, N. Investigation of chimerical and tagged forms of recombinant rat nucleoside diphosphate kinases alpha and beta. Interaction with rhodopsin-transducin complex and thermal stability (2007), Biochemistry (Moscow), 72, 835-842.
[Lipskaya 2008] Lipskaya, T.Y.; Voinova, V.V. Mitochondrial nucleoside diphosphate kinase: mode of interaction with the outer mitochondrial membrane and proportion of catalytic activity functionally coupled to oxidative phosphorylation (2008), Biochemistry (Moscow), 73, 321-331.
[Shi 2008] Shi, X.Z.; Zhao, X.F.; Wang, J.X. Molecular cloning and analysis of function of nucleoside diphosphate kinase (NDPK) from the scallop Chlamys farreri (2008), Biochemistry (Moscow), 73, 686-692.
[Morin-Leisk 2008] Morin-Leisk, J.; Lee, T.H. Nucleotide-dependent self-assembly of nucleoside diphosphate kinase (NDPK) in vitro (2008), Biochim. Biophys. Acta, 1784, 2045-2051.
[Shen 2008] Shen, Y.; Han, Y.J.; Kim, J.I.; Song, P.S. Arabidopsis nucleoside diphosphate kinase-2 as a plant GTPase activating protein (2008), BMB Rep., 41, 645-650.
[Mailloux 2008] Mailloux, R.J.; Darwich, R.; Lemire, J.; Appanna, V. The monitoring of nucleotide diphosphate kinase activity by blue native polyacrylamide gel electrophoresis (2008), Electrophoresis, 29, 1484-1489.
[Miranda 2008a] Miranda, M.R.; Canepa, G.E.; Bouvier, L.A.; Pereira, C.A. Trypanosoma cruzi: multiple nucleoside diphosphate kinase isoforms in a single cell (2008), Exp. Parasitol., 120, 103-107.
[Tokunaga 2008a] Tokunaga, H.; Ishibashi, M.; Arisaka, F.; Arai, S.; Kuroki, R.; Arakawa, T.; Tokunaga, M. Residue 134 determines the dimer-tetramer assembly of nucleoside diphosphate kinase from moderately halophilic bacteria (2008), FEBS Lett., 582, 1049-1054.
[Carrera 2007] Carrera, M.; Canas, B.; Pineiro, C.; Vazquez, J.; Gallardo, J.M. De novo mass spectrometry sequencing and characterization of species-specific peptides from nucleoside diphosphate kinase B for the classification of commercial fish species belonging to the family Merlucciidae (2007), J. Proteome Res., 6, 3070-3080.
[Kolli 2008] Kolli, B.K.; Kostal, J.; Zaborina, O.; Chakrabarty, A.M.; Chang, K.P. Leishmania-released nucleoside diphosphate kinase prevents ATP-mediated cytolysis of macrophages (2008), Mol. Biochem. Parasitol., 158, 163-175.
[Verslues 2007] Verslues, P.E.; Batelli, G.; Grillo, S.; Agius, F.; Kim, Y.S.; Zhu, J.; Agarwal, M.; Katiyar-Agarwal, S.; Zhu, J.K. Interaction of SOS2 with nucleoside diphosphate kinase 2 and catalases reveals a point of connection between salt stress and H2O2 signaling in Arabidopsis thaliana (2007), Mol. Cell. Biol., 27, 7771-7780.
[Wang 2007] Wang, N.; Yoshida, Y.; Hasunuma, K. Catalase-1 (CAT-1) and nucleoside diphosphate kinase-1 (NDK-1) play an important role in protecting conidial viability under light stress in Neurospora crassa (2007), Mol. Genet. Genomics, 278, 235-242.
[Tokunaga 2008b] Tokunaga, H.; Arakawa, T.; Tokunaga, M. Engineering of halophilic enzymes: two acidic amino acid residues at the carboxy-terminal region confer halophilic characteristics to Halomonas and Pseudomonas nucleoside diphosphate kinases (2008), Protein Sci., 17, 1603-1610.
[Tang 2008] Tang, L.; Kim, M.D.; Yang, K.S.; Kwon, S.Y.; Kim, S.H.; Kim, J.S.; Yun, D.J.; Kwak, S.S.; Lee, H.S. Enhanced tolerance of transgenic potato plants overexpressing nucleoside diphosphate kinase 2 against multiple environmental stresses (2008), Transgenic Res., 17, 705-715.
[Hetmann 2009] Hetmann, A.; Kowalczyk, S. Nucleoside diphosphate kinase isoforms regulated by phytochrome A isolated from oat coleoptiles (2009), Acta Biochim. Pol., 56, 143-153.
[Tonoli 2009] Tonoli, C.C.; Vieira, P.S.; Ward, R.J.; Arni, R.K.; de Oliveira, A.H.; Murakami, M.T. Production, purification, crystallization and preliminary X-ray diffraction studies of the nucleoside diphosphate kinase b from Leishmania major (2009), Acta Crystallogr. Sect. F, 65, 1116-1119.
[Kandeel 2009] Kandeel, M.; Miyamoto, T.; Kitade, Y. Bioinformatics, enzymologic properties, and comprehensive tracking of Plasmodium falciparum nucleoside diphosphate kinase (2009), Biol. Pharm. Bull., 32, 1321-1327.
[Yamamura 2009] Yamamura, A.; Ichimura, T.; Kamekura, M.; Mizuki, T.; Usami, R.; Makino, T.; Ohtsuka, J.; Miyazono, K.; Okai, M.; Nagata, K.; Tanokura, M. Molecular mechanism of distinct salt-dependent enzyme activity of two halophilic nucleoside diphosphate kinases (2009), Biophys. J., 96, 4692-4700.
[Misra 2009] Misra, G.; Aggarwal, A.; Dube, D.; Zaman, M.S.; Singh, Y.; Ramachandran, R. Crystal structure of the Bacillus anthracis nucleoside diphosphate kinase and its characterization reveals an enzyme adapted to perform under stress conditions (2009), Proteins, 76, 496-506.
[Kihara 2011] Kihara, A.; Saburi, W.; Wakuta, S.; Kim, M.H.; Hamada, S.; Ito, H.; Imai, R.; Matsui, H. Physiological and biochemical characterization of three nucleoside diphosphate kinase isozymes from rice (Oryza sativa L.) (2011), Biosci. Biotechnol. Biochem., 75, 1740-1745.
[Tokunaga 2010] Tokunaga, H.; Izutsu, K.; Arai, S.; Yonezawa, Y.; Kuroki, R.; Arakawa, T.; Tokunaga, M. Dimer-tetramer assembly of nucleoside diphosphate kinase from moderately halophilic bacterium Chromohalobacter salexigens DSM3043: Both residues 134 and 136 are critical for the tetramer assembly (2010), Enzyme Microb. Technol., 46, 129-135.
[Haque 2010] Haque, M.E.; Yoshida, Y.; Hasunuma, K. ROS resistance in Pisum sativum cv. Alaska: the involvement of nucleoside diphosphate kinase in oxidative stress responses via the regulation of antioxidants (2010), Planta, 232, 367-382.
[Arai 2012] Arai, S.; Yonezawa, Y.; Okazaki, N.; Matsumoto, F.; Tamada, T.; Tokunaga, H.; Ishibashi, M.; Blaber, M.; Tokunaga, M.; Kuroki, R. A structural mechanism for dimeric to tetrameric oligomer conversion in Halomonas sp. nucleoside diphosphate kinase (2012), Protein Sci., 21, 498-510.
[Min 2000] Min, K.; Song, H.K.; Chang, C.; Lee, J.Y.; Eom, S.H.; Kim, K.K.; Yu, Y.G.; Suh, S.W. Nucleoside diphosphate kinase from the hyperthermophilic archaeon Methanococcus jannaschii: overexpression, crystallization and preliminary X-ray crystallographic analysis (2000), Acta Crystallogr. Sect. D, 56, 1485-1487.
[Ishibashi 2001] Ishibashi, M.; Tokunaga, H.; Hiratsuka, K.; Yonezawa, Y.; Tsurumaru, H.; Arakawa, T.; Tokunaga, M. NaCl-activated nucleoside diphosphate kinase from extremely halophilic archaeon, Halobacterium salinarum, maintains native conformation without salt (2001), FEBS Lett., 493, 134-138.
[Ishibashi 2004] Ishibashi, M.; Arakawa, T.; Tokunaga, M. Facilitated folding and subunit assembly in Escherichia coli and in vitro of nucleoside diphosphate kinase from extremely halophilic archaeon conferred by amino-terminal extension containing hexa-His-tag (2004), FEBS Lett., 570, 87-92.
[Lopez-Zavala 2014] Lopez-Zavala, A.A.; Quintero-Reyes, I.E.; Carrasco-Miranda, J.S.; Stojanoff, V.; Weichsel, A.; Rudino-Pinera, E.; Sotelo-Mundo, R.R. Structure of nucleoside diphosphate kinase from pacific shrimp (Litopenaeus vannamei) in binary complexes with purine and pyrimidine nucleoside diphosphates (2014), Acta Crystallogr. Sect. F, 70, 1150-1154.
[Hu 2015] Hu, Y.; Feng, F.; Liu, Y. Structural and functional characterization of Acinetobacter baumannii nucleoside diphosphate kinase (2015), Prog. Biochem. Biophys., 42, 260-267.
[Qian 2014] Qian, L.; Liu, X. Purification, characterization and structure of nucleoside diphosphate kinase from Drosophila melanogaster (2014), Protein Expr. Purif., 103, 48-55.
[Yonezawa 2015] Yonezawa, Y.; Nagayama, A.; Tokunaga, H.; Ishibashi, M.; Arai, S.; Kuroki, R.; Watanabe, K.; Arakawa, T.; Tokunaga, M. Nucleoside diphosphate kinase from psychrophilic Pseudoalteromonas sp. AS-131 isolated from antarctic ocean (2015), Protein J., 34, 275-283.
[Los Milagros Camara 2017] Los Milagros Camara, M.; Bouvier, L.; Reigada, C.; Digirolamo, F.A.; Saye, M.; Pereira, C.A. A novel stage-specific glycosomal nucleoside diphosphate kinase from Trypanosoma cruzi (2017), Folia Parasitol., 64, 0006 .
[Zhou 2017] Zhou, K.; Xia, J.; Wang, Y.; Ma, T.; Li, Z. A young seedling Stripe2 phenotype in rice is caused by mutation of a chloroplast-localized nucleoside diphosphate kinase 2 required for chloroplast biogenesis (2017), Genet. Mol. Biol., 40, 630-642 .
[Wang 2018] Wang, Z.; Ge, J.Q.; Chen, H.; Cheng, X.; Yang, Y.; Li, J.; Whitworth, R.J.; Chen, M.S. An insect nucleoside diphosphate kinase (NDK) functions as an effector protein in wheat - Hessian fly interactions (2018), Insect Biochem. Mol. Biol., 100, 30-38 .
[Liu 2017] Liu, P.F.; Liu, Q.H.; Wu, Y.; Huang, J. Increased nucleoside diphosphate kinase activity induces white spot syndrome virus infection in Litopenaeus vannamei (2017), PLoS ONE, 12, e0175741 .
[Yamaguchi 2016] Yamaguchi, N.; Yoshinaga, M.; Kamino, K.; Ueki, T. Vanadium-binding ability of nucleoside diphosphate kinase from the vanadium-rich fan worm, Pseudopotamilla occelata (2016), Zool. Sci., 33, 266-271 .